Targets of TSR4
Saccharomyces cerevisiae S288C, Saccharomyces Genome Database

Regulator gene: YOL022C, small subunit rRNA maturation protein TSR4

Activated targets (1):
- RPS2 (YGL123W), 40S ribosomal protein uS5 RPS2: co-immunoprecipitation
